Organism: Chloroflexia
Source: RegPrecise 3
Regulator type: RNA regulatory element
Genomes: Herpetosiphon aurantiacus ATCC 23779 (3 genes); Roseiflexus sp. RS-1 (2 genes); Roseiflexus castenholzii DSM 13941 (2 genes); Chloroflexus sp. Y-400-fl (2 genes)

Regulated gene orthologs, most conserved first:
- thrS (Threonyl-tRNA synthetase (EC 6.1.1.3)): 4 of 4 genomes (Haur_2850, RoseRS_0110, Rcas_0349, Chy400_1308)

Regulog: T-box(Thr) - Chloroflexia
Biological process: Amino acid metabolism
Effector: Thr-tRNA
Regulator family: RF00230
